(R)-pantothenate biosynthesis in Synechococcus sp. (strain JA-3-3Ab) (Cyanobacteria bacterium Yellowstone A-Prime)

Class: Cofactor biosynthesis

Sub-pathway: (R)-pantoate from 3-methyl-2-oxobutanoate
Step 1 of 2: 3-methyl-2-oxobutanoate hydroxymethyltransferase, gene panB (CYA_2489), UniProt Q2JRY1, EC 2.1.2.11
  (6R)-5,10-methylene-5,6,7,8-tetrahydrofolate + 3-methyl-2-oxobutanoate + H2O = 2-dehydropantoate + (6S)-5,6,7,8-tetrahydrofolate [RHEA:11824]
  Cofactors: Mg(2+)
  Location: Cytoplasm
  Evidence for the pathway: by sequence model

Sub-pathway: (R)-pantothenate from (R)-pantoate and beta-alanine
Step 1 of 1: Bifunctional pantoate ligase/cytidylate kinase, gene panC/cmk (CYA_2663), UniProt Q2JRH9, EC 6.3.2.1, 2.7.4.25
  (R)-pantoate + beta-alanine + ATP = (R)-pantothenate + AMP + diphosphate + H(+) [RHEA:10912]
  CMP + ATP = CDP + ADP [RHEA:11600]
  dCMP + ATP = dCDP + ADP [RHEA:25094]
  Location: Cytoplasm
  Function: Catalyzes the condensation of pantoate with beta-alanine in an ATP-dependent reaction via a pantoyl-adenylate intermediate.
  Function: Catalyzes the transfer of a phosphate group from ATP to either CMP or dCMP to form CDP or dCDP and ADP, respectively.
  Evidence for the pathway: by sequence model
